A compound

Properties:
* Formula: C27H35ClN2O7
* Exact mass: 534.2133
* Mol weight: 535.03

Reactions:
* 20-O-Methyl-19-chloroproansamitocin + Carbamoyl phosphate <=> this compound + Orthophosphate (R09853, EC 2.1.3.-)
* this compound + 2-Methylpropanoyl-CoA <=> N-Demethyl-desepoxyansamitocin P-3 + CoA (R09854)

Pathways:
* Biosynthesis of ansamycins (map01051)
* Biosynthesis of secondary metabolites (map01110)

Classification:
* Lipids > PK  Polyketides > PK05 Ansamycins and related polyketides

This compound is N-Demethyl-desepoxymaytansinol.
KEGG compound C20136
Also called: N-Desmethyl-4,5-desepoxymaytansinol

Cross-references:
* PubChem: 135626596
